Heart Failure with Targeted Cancer Therapies: Mechanisms and Cardioprotection
Heart Failure with Targeted Cancer Therapies: Mechanisms and Cardioprotection. Virginia Shalkey Hahn, et al. Circ Res. ;128(10):1576-1593. PMC8765442, F2

Vascular Endothelial Growth Factor Signaling Pathway Inhibitors: Mechanisms of Cardiotoxicity and Potential Cardioprotective Mechanisms. Sunitinib and sorafenib are the most commonly used targeted VEGF pathway signaling inhibitors. They both target multiple tyrosine kinase receptors including the VEGFR, PDGFR, cKit, FLT3, and sunitinib targets RET. Inhibition of these receptors leads to downregulation of pro-survival signaling and angiogenesis, with additional effects on nitric oxide (NO) and calcineurin/NFAT. This leads to hypertension, cardiomyocyte apoptosis, contractile dysfunction, mitochondrial dysfunction, and oxidative stress. Potential cardioprotective mechanisms include dihydropyridine calcium channel blockers, ACE inhibitors, endothelin receptor antagonists, and scavengers of mitochondrial ROS. VEGFR- vascular endothelial growth factor receptor receptor; PDGFR- platelet derived growth factor receptor; FLT3- fms like tyrosine kinase 3; PLCgamma- phospholipase C gamma; NFAT- nuclear factor of activated T cells; PI3K- phosphoinositide 3-kinase; Akt- Ak transforming factor; eNOS- endothelial nitric oxide synthase; NO- nitric oxide; RAS- Ras GTPase; RAF- Raf-1; MEK- Ras/Raf/mitogen-activated-protein kinase kinase; ERK- extracellular signal-regulated kinase; ACEi- angiotensin converting enzyme inhibitor. (Illustration credit: Ben Smith).

Candidate Homo sapiens genes, from OCR of the figure and alias matching: RET, FLT3, ACE
Candidate Mus musculus genes, from OCR of the figure and alias matching: Ret, Poo, Flt3, ras, Ace
